Type: protein
Organism: Homo sapiens

Curated causal relations that act on it:
1. Ub:E2 (complex: E2 conjugating enzyme, Ubiquitin) up-regulates the activity of [this protein] by ubiquitination.
  Evidence (PMID 34199813; Homo sapiens): The ubiquitination process is mediated sequentially by three classes of enzymes consisting of a Ub-activating enzyme E1, a Ub-conjugating enzyme E2, and a Ub ligase E3. Ub is first activated by E1 in an adenosine 5′-triphosphate (ATP)-dependent manner t

Regulated entity: ZNRF2
Identifier: Q8NHG8
Protein name: E3 ubiquitin-protein ligase ZNRF2